Pathway figure: Notch signaling pathway
Paper: Controlling Destiny through Chemistry: Small-Molecule Regulators of Cell Fate. Ari J. Firestone, et al. ACS Chem Biol. 2010 Jan 15;5(1):15-34. PMC2807212, F4
Possible Homo sapiens genes, matched automatically to the figure's text: FURIN, NOTCH2, NOTCH3, NOTCH1, CSHL1, ADAM17, NOTCH4

Caption: Notch signaling pathway. Signaling proteins associated with Notch signaling are shown. Components that currently can be inhibited by synthetic molecules to achieve selective pathway control are labeled with red hexagons.
